Pathway: putrescine degradation
Organism: Mus musculus (Mouse)

Class: Amine and polyamine degradation

Sub-pathway: N-acetylputrescine from putrescine
Step 1 of 1: Diamine acetyltransferase 1, gene Sat1, UniProt P48026, EC 2.3.1.57
  an alkane-alpha,omega-diamine + acetyl-CoA => an N-acetylalkane-alpha,omega-diamine + CoA + H(+) [RHEA:11116] PMID:18690703
  spermidine + acetyl-CoA => N(1)-acetylspermidine + CoA + H(+) [RHEA:28150] PMID:18690703
  spermine + acetyl-CoA => N(1)-acetylspermine + CoA + H(+) [RHEA:33099]
  Location: Cytoplasm, cytosol
  Evidence for the pathway: curator inference (PMID:18690703)
